Slc7a6os (MGI:MGI:1916951)
Organism: Mus musculus
Type: Gene Ontology causal activity model

Annotated activities:
- Slc7a6os has no recorded molecular function [GO_REF:0000015]
- Slc7a6os acts causally upstream of or within hematopoietic progenitor cell differentiation [PMID 24029230]
Other statements:
- Slc7a6os has no recorded location [GO_REF:0000015]